DVL2: innate immunity interactions
Curated in InnateDB. Organism: Homo sapiens.

DVL2 interacts with EGR1 (physical association; DVL2 dna). chromatin immunoprecipitation assay, prostate cancer cell line, PMID 19032775
DVL2 interacts with Stat3 (physical association). pull down, epithelial cell, embryonic kidney cell line, PMID 24013128
DVL2 interacts with ZNF165 (physical association). pull down, T cell, embryonic kidney cell line, PMID 16189514; affinity chromatography technology, PMID 16189514
DVL2 physically associates with DVL2 (physical association). pull down, T cell, embryonic kidney cell line, PMID 16189514; affinity chromatography technology, PMID 16189514
TSC2 interacts with DVL2 (physical association). coimmunoprecipitation, kidney cell line, PMID 15972957